sucrose degradation III (sucrose invertase) (MetaCyc pathway; reactions matched in BKMS-react)

- glucose-6-phosphate isomerase (EC 5.3.1.9) [Homo sapiens GPI; Mus musculus Gpi; Saccharomyces cerevisiae S288C PGI1; Escherichia coli K-12 pgi; Arabidopsis thaliana PGI1, PGIC; Bacillus subtilis subsp. subtilis str. 168 pgi]: alpha-D-glucose 6-phosphate = beta-D-fructofuranose 6-phosphate
   note: reversible; natural substrates
   ids: KEGG R02740; MetaCyc PGLUCISOM-RXN; BRENDA BR240
- oligo-1,6-glucosidase (EC 3.2.1.10) [Homo sapiens SI; Mus musculus Sis; Saccharomyces cerevisiae S288C IMA2, IMA5, IMA3, IMA1, IMA4; Bacillus subtilis subsp. subtilis str. 168 malL, ycdG, yugT]; fructan beta-(2,1)-fructosidase (EC 3.2.1.153); fructan beta-(2,6)-fructosidase (EC 3.2.1.154); alpha-glucosidase (EC 3.2.1.20) [Homo sapiens GANC, GAA, MGAM; Mus musculus Ganc, Gaa; Saccharomyces cerevisiae S288C MAL12, MAL32; Escherichia coli K-12 malZ]; beta-glucosidase (EC 3.2.1.21) [Homo sapiens GBA3; Escherichia coli K-12 bglX; Arabidopsis thaliana BGLU1, BGLU2, BGLU3, BGLU4, BGLU5, BGLU6, BGLU7, BGLU8, BGLU9, BGLU10, BGLU11, BGLU12]; alpha-galactosidase (EC 3.2.1.22) [Homo sapiens GLA, MYORG; Mus musculus Gla, Myorg; Escherichia coli K-12 melA; Arabidopsis thaliana AGAL1, AGAL2, AGAL3; Bacillus subtilis subsp. subtilis str. 168 melA]; beta-fructofuranosidase (EC 3.2.1.26) [Saccharomyces cerevisiae S288C SUC2; Arabidopsis thaliana CINV1, CINV2, CWINV1, CWINV2, CWINV4, CWINV5, BFRUCT3, BFRUCT4, INVA, INVB, INVC, INVD; Bacillus subtilis subsp. subtilis str. 168 sacA]; alpha,alpha-trehalase (EC 3.2.1.28) [Homo sapiens TREH; Mus musculus Treh; Saccharomyces cerevisiae S288C ATH1, NTH1, NTH2; Escherichia coli K-12 treA, treF; Arabidopsis thaliana TRE1]; glucan 1,4-alpha-glucosidase (EC 3.2.1.3) [Homo sapiens MGAM2; Saccharomyces cerevisiae S288C SGA1]; sucrose alpha-glucosidase (EC 3.2.1.48) [Homo sapiens SI; Mus musculus Sis]; 2,6-beta-fructan 6-levanbiohydrolase (EC 3.2.1.64) [Bacillus subtilis subsp. subtilis str. 168 levB]; levanase (EC 3.2.1.65); inulinase (EC 3.2.1.7); glucan 1,6-alpha-glucosidase (EC 3.2.1.70); endo-1,4-beta-xylanase (EC 3.2.1.8) [Arabidopsis thaliana XYN1, XYN2, XYN3, XYN4, At4g33820, XYN5; Bacillus subtilis subsp. subtilis str. 168 xynA]; fructan beta-fructosidase (EC 3.2.1.80) [Arabidopsis thaliana CWINV3, CWINV6; Bacillus subtilis subsp. subtilis str. 168 sacC]; glucan 1,3-alpha-glucosidase (EC 3.2.1.84) [Arabidopsis thaliana PSL5]; sucrose 6-phosphate hydrolase (EC 3.2.1.B3); phloretin hydrolase (EC 3.7.1.4); levansucrase (EC 2.4.1.10) [Bacillus subtilis subsp. subtilis str. 168 sacB]; 1,4-alpha-glucan 6-alpha-glucosyltransferase (EC 2.4.1.24); alpha-(1->3) branching sucrase (EC 2.4.1.362); amylosucrase (EC 2.4.1.4); inulosucrase (EC 2.4.1.9); sucrose:sucrose fructosyltransferase (EC 2.4.1.99): sucrose + H2O = D-fructose + alpha-D-glucose
   note: natural substrates
   ids: KEGG R00801,R00802,R06087,R06088; MetaCyc 3.2.1.48-RXN; SABIO-RK 1146,1147; BRENDA BS259710,BS322529,BS370071,BS374678
- ribokinase (EC 2.7.1.15) [Homo sapiens RBKS; Mus musculus Rbks; Saccharomyces cerevisiae S288C RBK1; Escherichia coli K-12 rbsK; Arabidopsis thaliana RBSK; Bacillus subtilis subsp. subtilis str. 168 ccrZ, rbsK]; glucokinase (EC 2.7.1.2) [Saccharomyces cerevisiae S288C EMI2, GLK1; Escherichia coli K-12 glk; Bacillus subtilis subsp. subtilis str. 168 glcK]; fructokinase (EC 2.7.1.4) [Escherichia coli K-12 mak; Arabidopsis thaliana At2g31390, At1g06030, At1g06020, At3g59480, At4g10260, At1g66430, At5g51830, At1g50390; Bacillus subtilis subsp. subtilis str. 168 gmuE]; hexokinase (EC 2.7.1.1) [Homo sapiens HKDC1, HK1, HK2, HK3, GCK; Mus musculus Hkdc1, Hk1, Hk2, Hk3, Gck; Saccharomyces cerevisiae S288C HXK1, HXK2; Arabidopsis thaliana HXK1, HXK2, HXK3, At3g20040, At1g47840, At4g37840]: ATP + D-fructose = ADP + D-fructose 6-phosphate
   note: natural substrates
   ids: KEGG R00760,R00867,R03920; MetaCyc FRUCTOKINASE-RXN; SABIO-RK 1116,8091; BRENDA BR47777
- glucokinase (EC 2.7.1.2) [Saccharomyces cerevisiae S288C EMI2, GLK1; Escherichia coli K-12 glk; Bacillus subtilis subsp. subtilis str. 168 glcK]; fructokinase (EC 2.7.1.4) [Escherichia coli K-12 mak; Arabidopsis thaliana At2g31390, At1g06030, At1g06020, At3g59480, At4g10260, At1g66430, At5g51830, At1g50390; Bacillus subtilis subsp. subtilis str. 168 gmuE]; allose kinase (EC 2.7.1.55) [Escherichia coli K-12 alsK]; N-acetylglucosamine kinase (EC 2.7.1.59) [Homo sapiens NAGK; Mus musculus Nagk; Saccharomyces cerevisiae S288C NGK1; Escherichia coli K-12 nagK]; N-acylmannosamine kinase (EC 2.7.1.60) [Homo sapiens GNE, NAGK; Mus musculus Gne, Nagk; Escherichia coli K-12 nanK]; glucose-6-phosphatase (EC 3.1.3.9) [Homo sapiens G6PC1, G6PC2, G6PC3; Mus musculus G6pc1, G6pc2, G6pc3]; hexokinase (EC 2.7.1.1) [Homo sapiens HKDC1, HK1, HK2, HK3, GCK; Mus musculus Hkdc1, Hk1, Hk2, Hk3, Gck; Saccharomyces cerevisiae S288C HXK1, HXK2; Arabidopsis thaliana HXK1, HXK2, HXK3, At3g20040, At1g47840, At4g37840]: ATP + alpha-D-glucose = ADP + D-glucose 6-phosphate
   note: natural substrates
   ids: KEGG R00299; MetaCyc GLUCOKIN-RXN; SABIO-RK 6915,793,9175; BRENDA BR47759,BS452237
Gene names in square brackets are Swiss-Prot proteins with that EC number.